Pathway: LPS lipid A biosynthesis
Organism: Trichlorobacter lovleyi (strain ATCC BAA-1151 / DSM 17278 / SZ) (Geobacter lovleyi)

Class: Bacterial outer membrane biogenesis

Member: Bifunctional protein GlmU, gene glmU (Glov_0702), UniProt B3E414, EC 2.7.7.23, 2.3.1.157
  alpha-D-glucosamine 1-phosphate + acetyl-CoA = N-acetyl-alpha-D-glucosamine 1-phosphate + CoA + H(+) [RHEA:13725]
  N-acetyl-alpha-D-glucosamine 1-phosphate + UTP + H(+) = UDP-N-acetyl-alpha-D-glucosamine + diphosphate [RHEA:13509]
  Cofactors: Mg(2+)
  Location: Cytoplasm
  Function: Catalyzes the last two sequential reactions in the de novo biosynthetic pathway for UDP-N-acetylglucosamine (UDP-GlcNAc). The C-terminal domain catalyzes the transfer of acetyl group from acetyl coenzyme A to glucosamine-1-phosphate (GlcN-1-P) to produce N-acetylglucosamine-1-phosphate (GlcNAc-1-P), which is converted into UDP-GlcNAc by the transfer of uridine 5-monophosphate (from uridine 5-triphosphate), a reaction catalyzed by the N-terminal domain.
  Evidence for the pathway: by sequence model
Member: Lipid-A-disaccharide synthase, gene lpxB (Glov_0767), UniProt B3E4H8, EC 2.4.1.182
  a lipid X + a UDP-2-N,3-O-bis[(3R)-3-hydroxyacyl]-alpha-D-glucosamine = a lipid A disaccharide + UDP + H(+) [RHEA:67828]
  Function: Condensation of UDP-2,3-diacylglucosamine and 2,3-diacylglucosamine-1-phosphate to form lipid A disaccharide, a precursor of lipid A, a phosphorylated glycolipid that anchors the lipopolysaccharide to the outer membrane of the cell.
  Evidence for the pathway: by sequence model
